Organism: Homo sapiens

Ligands in cell-cell communication lists:
- SIGLEC7 (Sialic acid-binding Ig-like lectin 7): listed by Cellinker (via LIANA), NicheNet v2
- IL20RA (Interleukin-20 receptor subunit alpha): listed by Cellinker (via LIANA)
- MICA (MHC class I polypeptide-related sequence A): listed by NicheNet v2
- [this receptor] (Protocadherin alpha-C1): listed by CellChatDB v2; PCDH signalling; cell-cell contact; PMID 35253643, 32694982
- TNFRSF11B (Tumor necrosis factor receptor superfamily member 11B): listed by Cellinker (via LIANA)

Receptor: PCDHAC1
Protein name: Protocadherin alpha-C1